GMP biosynthesis via salvage pathway in Toxoplasma gondii

Class: Purine metabolism

Sub-pathway: GMP from guanine
Step 1 of 1: Hypoxanthine-guanine-xanthine phosphoribosyltransferase, gene HPRT, UniProt Q26997, EC 2.4.2.22, 2.4.2.8
  hypoxanthine + 5-phospho-alpha-D-ribose 1-diphosphate => IMP + diphosphate [RHEA:17973] PMID:10545171, PMID:11188695
  guanine + 5-phospho-alpha-D-ribose 1-diphosphate => GMP + diphosphate [RHEA:25424] PMID:10545171, PMID:11188695
  xanthine + 5-phospho-alpha-D-ribose 1-diphosphate => XMP + diphosphate [RHEA:10800] PMID:10545171, PMID:11188695
  Cofactors: Mg(2+)
  Location: Cytoplasm
  Function: Catalyzes the transfer of a ribosyl phosphate group from 5-phosphoribose 1-diphosphate to the N(9) of hypoxanthine, guanine or xanthine, leading to IMP, GMP and XMP, respectively. Plays a central role in the generation of purine nucleotides through the purine salvage pathway.
